Reaction: AH2 (MNXM1105763) + chlorate (MNXM1108150) = chlorite (MNXM1108022) + A (MNXM35) + H2O (WATER)
Not balanced or not checked.
Compounds:
- AH2 (MNXM1105763; chebi:17499), H4*, charge 0, SMILES [H][*]([H])([H])[H]
- chlorate (MNXM1108150; chebi:49709), ClO3, charge -1, SMILES [O-][Cl+2]([O-])[O-]
- chlorite (MNXM1108022; chebi:17441), ClO2, charge -1, SMILES [O-][Cl+][O-]
- A (MNXM35; chebi:13193), H4*, charge 0, SMILES [H][*]([H])([H])[H]
- H2O (WATER; mnx:WATER), H2O, charge 0, SMILES [H]O[H]

The same reaction in each source database:
- Rhea: chlorate + AH2 = chlorite + A + H2O

Names: chlorate reductase
EC numbers: 1.97.1.1 (chlorate reductase)
Source identifiers: Rhea 16349
MetaNetX MNXR165798
